Pathway: L-methionine biosynthesis via salvage pathway
Organism: Shewanella sp. (strain MR-7)

Class: Amino-acid biosynthesis

Sub-pathway: S-methyl-5-thio-alpha-D-ribose 1-phosphate from S-methyl-5'-thioadenosine (hydrolase route)
Step 1 of 2: 5'-methylthioadenosine/S-adenosylhomocysteine nucleosidase, gene mtnN (Shewmr7_2956), UniProt Q0HSG5, EC 3.2.2.9
  S-adenosyl-L-homocysteine + H2O = S-(5-deoxy-D-ribos-5-yl)-L-homocysteine + adenine [RHEA:17805]
  S-methyl-5'-thioadenosine + H2O = 5-(methylsulfanyl)-D-ribose + adenine [RHEA:13617]
  5'-deoxyadenosine + H2O => 5-deoxy-D-ribose + adenine [RHEA:29859]
  Evidence for the pathway: by sequence model

Sub-pathway: L-methionine from S-methyl-5-thio-alpha-D-ribose 1-phosphate
Step 3 of 6: Enolase-phosphatase E1, gene mtnC (Shewmr7_0085), UniProt Q0I0L4, EC 3.1.3.77
  5-methylsulfanyl-2,3-dioxopentyl phosphate + H2O = 1,2-dihydroxy-5-(methylsulfanyl)pent-1-en-3-one + phosphate [RHEA:21700]
  Cofactors: Mg(2+)
  Evidence for the pathway: by sequence model
Step 4 of 6: Enolase-phosphatase E1, gene mtnC (Shewmr7_0085), UniProt Q0I0L4, EC 3.1.3.77
  5-methylsulfanyl-2,3-dioxopentyl phosphate + H2O = 1,2-dihydroxy-5-(methylsulfanyl)pent-1-en-3-one + phosphate [RHEA:21700]
  Cofactors: Mg(2+)
  Function: Bifunctional enzyme that catalyzes the enolization of 2,3-diketo-5-methylthiopentyl-1-phosphate (DK-MTP-1-P) into the intermediate 2-hydroxy-3-keto-5-methylthiopentenyl-1-phosphate (HK-MTPenyl-1-P), which is then dephosphorylated to form the acireductone 1,2-dihydroxy-3-keto-5-methylthiopentene (DHK-MTPene).
  Evidence for the pathway: by sequence model
